18-Hydroxyoleate (cpd20869) in ModelSEED biochemistry

formula C18H33O3, charge -1, mass 298.0; SMILES O=C([O-])CCCCCCC/C=C\CCCCCCCCO; InChIKey LQUHZVLTTWMBTO-UPHRSURJSA-M

Synonyms: (9Z)-18-hydroxyoctadec-9-enoate; (Z)-18-hydroxyoctadec-9-enoic acid; 18-hydroxy-(9Z)-octadecenoate; 18-hydroxy-(9Z)-oleate; 18-hydroxy-(9Z)-oleate(1-); 18-hydroxy-9Z-octadecenoate; 18-hydroxyoctadec-9-enoic acid; omega-hydroxy oleate

KEGG C19616; MetaCyc 18-HYDROXYOLEATE; ChEBI 78424

Formed in:
- NADPH + O2 + H+ + Oleate => H2O + NADP + 18-Hydroxyoleate (rxn16290, EC 1.14.-.-)
- 2 NADPH + O2 + Oleate => H2O + 2 NADP + 18-Hydroxyoleate (rxn20987, EC 1.14.13.-)
- 18-Hydroxyoleate [outside] <=> 18-Hydroxyoleate [inside] (rxn29349)
- 2 NADPH + O2 + Oleate => 2 NADP + 18-Hydroxyoleate (rxn30771)
- O2 + Oleate + Reduced flavin <=> H2O + H+ + Flavin + 18-Hydroxyoleate (rxn45081)
- O2 + Oleate + reduced [NADPH--hemoprotein reductase] <=> H2O + H+ + 18-Hydroxyoleate + oxidized [NADPH--hemoprotein reductase] (rxn51433)
Consumed in:
- 18-Hydroxyoleate => 2 H+ + 18-Oxooleate (rxn16293, EC 1.1.-.-)
- Lipid hydroperoxide + 18-Hydroxyoleate <=> Alcohol + 9,10-Epoxy-18-hydroxystearate (rxn16303, EC 1.11.2.3)
- 18-Hydroxyoleate + A-LIPID-HYDROPEROXIDE <=> 9,10-Epoxy-18-hydroxystearate + Alcohols (rxn20994, EC 1.11.-.-)
- NADP + 18-Hydroxyoleate <=> NADPH + H+ + 18-Oxooleate (rxn23772, EC 1.1.1.-)
- NADPH + O2 + 18-Hydroxyoleate => NADP + 9,10-Epoxy-18-hydroxystearate (rxn30772)
- O2 + 18-Hydroxyoleate => H2O2 + 18-Oxooleate (rxn37247)
- 18-Hydroxyoleate + A-LIPID-HYDROPEROXIDE <=> Alcohol + 9,10-Epoxy-18-hydroxystearate (rxn42893)
- ATP + CoA + 18-Hydroxyoleate <=> PPi + AMP + (9Z)-18-hydroxyoctadec-9-enoyl-CoA (rxn44245)
- UDP-glucose + 18-Hydroxyoleate <=> UDP + H+ + (9Z)-18-hydroxyoctadec-9-enoate 18-O-beta-D-glucoside (rxn54967)